# (E)-benzylidenesuccinyl-CoA hydratase
EC 4.2.1.180
Class: Lyases > Carbon-oxygen lyases > Hydro-lyases
Systematic name: (R,S)-2-(alpha-hydroxybenzyl)succinyl-CoA hydro-lyase
Also called: bbsH (gene name)

Reaction:
* (R,S)-2-(alpha-hydroxybenzyl)succinyl-CoA = (E)-benzylidenesuccinyl-CoA + H2O

Reactions in KEGG:
* E-Phenylitaconyl-CoA + H2O <=> (2S)-[(R)-Hydroxy(phenyl)methyl]succinyl-CoA (R05599)

Substrates:
* (R,S)-2-(alpha-hydroxybenzyl)succinyl-CoA

Products:
* (E)-benzylidenesuccinyl-CoA; H2O

Pathways:
* Toluene degradation (map00623)
* Metabolic pathways (map01100)
* Microbial metabolism in diverse environments (map01120)

Comment:
* The enzyme, purified from the bacterium Thauera aromatica, is involved in an anaerobic toluene degradation pathway in which it catalyses the hydration of (E)-benzylidenesuccinyl-CoA.

Orthologs:
* (E)-benzylidenesuccinyl-CoA hydratase (bbsH, K07546)

History:
* EC 4.2.1.180 created 2022

References:
* von Horsten S et al. Inactive pseudoenzyme subunits in heterotetrameric BbsCD, a novel short-chain alcohol dehydrogenase involved in anaerobic toluene degradation. FEBS J 289:1023-1042 (2022) PMID:34601806
